A compound

[Properties]
- Formula: C21H32N5O13R3

[Reactions]
- Dolichyl diphosphooligosaccharide + Protein asparagine <=> Dolichyl diphosphate + this compound (R04216, EC 2.4.99.18)

The compound described above: Glycoprotein with the oligosaccharide chain attached by N-glycosyl linkage to protein L-asparagine
KEGG compound C11572

[Comment]
- Generic compound in reaction hierarchy

[Cross-references]
- PubChem: 13737
- ChEBI: 5489
